Novel regulatory pathway of intracellular lipid homeostasis
Sulfation of 25-hydroxycholesterol regulates lipid metabolism, inflammatory responses, and cell proliferation. Shunlin Ren, et al. Am J Physiol Endocrinol Metab. 2014 Jan 15;306(2):E123-E130. PMC3920008, F4

Novel regulatory pathway of intracellular lipid homeostasis. Diet and synthesized cholesterol using acetate as substrate are two sources for intracellular cholesterol. There are two pathways, neutral and acidic, for cholesterol degradation and bile acid synthesis. The neutral pathway is dominant for bile acid biosynthesis; the acidic serves as a regulatory pathway involved in lipid metabolism and cell proliferation. When cholesterol levels increase by exogenous diet or endogenous biosynthesis in the cells, 1) StarD1 delivers cholesterol into mitochondria where CYP27A1 is located; 2) cholesterol is 25-hydroxylated by CYP27A1 to 25-hydroxycholesterol and sulfated at its 3β-position to form 25HC3S by SULT2B1b; 3) the sulfated oxysterol modulates nuclear receptors by activating PPARs and inactivating LXRs through forming a complex that goes to nuclei; and 4) the complexes play important roles in maintenance of lipid homeostasis, inflammatory responses, antiapoptosis, and cell proliferation.

Possible Homo sapiens genes, matched automatically to the figure's text: CYP27A1, FAS, CYP8B1
